H1-4 (histone cluster 1, H1e)
Signalling relations curated in SPIKE. Organism: Homo sapiens.

Member of: H1 (family)
Upstream: KDM4A activates (+) H1-4 by demethylation [Trojer 2009, PMID 19144645]
Interacts with: L3MBTL1 (IP) [PMID 17540172]; EGFR (Y2H) [PMID 17145710]; MAP4K4 [PMID 14743216]; MAP3K14 (Y2H) [PMID 14743216, 17145710]; NCK1 [PMID 17474147]